Cytohesin-4 (gene CYTH4, UniProt Q9UIA0, HMDBP08341, locus 22q12.3-q13.1); also called PH, SEC7 and coiled-coil domain-containing protein 4

Organism: Homo sapiens
General function: Involved in ARF guanyl-nucleotide exchange factor activity
Specific function: Promotes guanine-nucleotide exchange on ARF1 and ARF5. Promotes the activation of ARF through replacement of GDP with GTP
Domains: PH (PF00169), Sec7 (PF01369)

Associated metabolites
Guanosine triphosphate; Phosphatidylinositol 3,4,5-trisphosphate

Gene Ontology
Component: cell part; intracellular
Function: arf guanyl-nucleotide exchange factor activity; small gtpase regulator activity; nucleoside-triphosphatase regulator activity; enzyme regulator activity; gtpase regulator activity
Process: regulation of cellular process; regulation of arf protein signal transduction; biological regulation; regulation of biological process; regulation of signal transduction; regulation of ras protein signal transduction; regulation of cell communication; regulation of small gtpase mediated signal transduction

References
PMID 15489334, PMID 15302935, PMID 10591208, PMID 15461802, PMID 10652308